Possible Homo sapiens genes, matched automatically to the figure's text: KEAP1, PTEN, EGF, PAQR4, DPP3, BRCA1, TNPO1, RELB, RELA, TNF
Possible Mus musculus genes, matched automatically to the figure's text: Keap1, Pten, Egf, Paqr4, Dpp3, Brca1, Tnpo1, Relb, Rela, Tnf

Caption: Activation of ROS sensors and metabolic modulators. NRF2-Kelch-like ECH-associated protein 1 (KEAP1) system represents the paradigmatic reactive oxygen species (ROS) sensor apparatus. Under normal conditions, NRF2 is degraded by the KEAP1–Cullin 3 (CUL3) E3 ligase complex. During oxidative stress, the KEAP1 system is directly modified by ROS, which leads to conformational changes in the KEAP1–CUL3 complex, thus disabling ubiquitination and degradation of NRF2. During normoxia, the proline residues of hypoxia-inducible factor α (HIFα) are hydroxylated by prolyl hydroxylases (PHDs) in the presence of oxygen (O2), iron (Fe2+) and α-ketoglutarate. Under hydroxylation, HIFα is polyubiquitylated by the von Hippel–Lindau tumor suppressor protein (pVHL) complex and guided for proteasomal degradation. Homodimers of IKKγ can be formed through ROS-induced disulfide bonds, thus potentiating its downstream effect on NF-κB. The PI3K-AKT pathway can be stimulated by ROS through phosphorylation and inhibition of tensin homolog (PTEN). In addition, AKT also controls the activity of NRF2, HIFα, NF-κB, and FOXO. The FOXO family are activated by ROS signaling but inhibited by the canonical insulin receptor through PI3K/AKT in the presence of growth factors. Furthermore, ASK1/JNK pathways mediate FOXO activation upon oxidative stress, in which ROS-induced homodimers of ASK1 directly lead to the activation of JNK, a kinase predominantly facilitating the nuclear translocation and activation of FOXO through phosphorylation.
Paper: Metabolic Adaptation-Mediated Cancer Survival and Progression in Oxidative Stress. Yongquan Tang, et al. Antioxidants (Basel). 2022 Jul;11(7):1324. PMC9311581, F2
Pathway figure: Metabolic Adaptation-Mediated Cancer Survival and Progression in Oxidative Stress
